EC 1.5.1.15, methylenetetrahydrofolate dehydrogenase (NAD+) (SABIO-RK enzyme)
Other names: 5,10-methylenetetrahydrofolate:NAD+ oxidoreductase; methylenetetrahydrofolate dehydrogenase (NAD+)
Class: Oxidoreductases > Acting on the CH-NH group of donors > With NAD(+) or NADP(+) as acceptor

Reactions measured:
- NADP+ + 5,10-Methylenetetrahydrofolate <-> H+ + NADPH + 5,10-Methenyltetrahydrofolate
- NAD+ + 5,10-Methylenetetrahydrofolate <-> NADH + H+ + 5,10-Methenyltetrahydrofolate